Reaction: UDP (MNXM1102128) + lipid A disaccharide (P. gingivalis) (MNXM1132803) + H(+) (MNXM1) = lipid X (P. gingivalis) (MNXM1132804) + UDP-2-N-[(3R)-3-hydroxy-15-methylhexadecanoyl]-3-O-[(3R)-3-hydroxy-13-methyltetradecanoyl]-alpha-D-glucosamine (MNXM1132806)
Mass and charge balanced.
Compounds:
- UDP (MNXM1102128; chebi:58223), C9H11N2O12P2, charge -3, SMILES O=C1C=CN([C@@H]2O[C@H](COP(=O)([O-])OP(=O)([O-])[O-])[C@@H](O)[C@H]2O)C(=O)N1
- lipid A disaccharide (P. gingivalis) (MNXM1132803; metacycM:CPD-24230), C77H145N2O20P, charge -2, SMILES CCCCCCCCCCCCC[C@@H](O)CC(=O)O[C@H]1[C@H](O)[C@@H](CO[C@@H]2O[C@H](CO)[C@@H](O)[C@H](OC(=O)C[C@H](O)CCCCCCCCCC(C)C)[C@H]2NC(=O)C[C@H](O)CCCCCCCCCCCC(C)C)O[C@H](OP(=O)([O-])[O-])[C@@H]1NC(=O)C[C@H](O)CCCCCCCCCCCC(C)C
- H(+) (MNXM1; mnx:PROTON), H, charge 1, SMILES [H+]
- lipid X (P. gingivalis) (MNXM1132804; metacycM:CPD-24231), C39H74NO12P, charge -2, SMILES CCCCCCCCCCCCC[C@@H](O)CC(=O)O[C@H]1[C@H](O)[C@@H](CO)O[C@H](OP(=O)([O-])[O-])[C@@H]1NC(=O)C[C@H](O)CCCCCCCCCCCC(C)C
- UDP-2-N-[(3R)-3-hydroxy-15-methylhexadecanoyl]-3-O-[(3R)-3-hydroxy-13-methyltetradecanoyl]-alpha-D-glucosamine (MNXM1132806; metacycM:CPD-24233), C47H83N3O20P2, charge -2, SMILES CC(C)CCCCCCCCCCC[C@@H](O)CC(=O)N[C@H]1[C@@H](OP(=O)([O-])OP(=O)([O-])OC[C@H]2O[C@@H](N3C=CC(=O)NC3=O)[C@H](O)[C@@H]2O)O[C@H](CO)[C@@H](O)[C@@H]1OC(=O)C[C@H](O)CCCCCCCCCC(C)C

The same reaction in each source database:
- MetaCyc: lipid X (P. gingivalis) + UDP-2-N-[(3R)-3-hydroxy-15-methylhexadecanoyl]-3-O-[(3R)-3-hydroxy-13-methyltetradecanoyl]-alpha-D-glucosamine => lipid A disaccharide (P. gingivalis) + UDP + H+

Names: lipid-A-disaccharide synthase
EC numbers: 2.4.1.182 (lipid-A-disaccharide synthase)
Source identifiers: MetaCyc RXN-22237
MetaNetX MNXR193757
